MNXR166944: reaction in the MetaNetX namespace

Reaction: a fatty acid + glycerol = a 1-acylglycerol + H2O
Not balanced or not checked.

The same reaction in each source database:
- Rhea 34019: a 1-acylglycerol + H2O = glycerol + a fatty acid + H(+)
